parthenin
Homo sapiens, Comparative Toxicogenomics Database, MeSH C022097

Parthenin analog results in decreased phosphorylation of protein:
- AKT1, MAPK1, MAPK3, RAF1, RPS6KB1 (PMID 25196075)

Parthenin analog results in increased activity of protein:
- CASP3, CASP8, CASP9 (PMID 25196075)

Parthenin analog results in increased cleavage of protein:
- DFFA, PARP1 (PMID 25196075)

Parthenin analog affects the localization of protein:
- BAX (PMID 25196075)

Interactions in context:
- benzyloxycarbonyl-valyl-alanyl-aspartic acid analog inhibits the reaction [parthenin analog results in decreased phosphorylation of AKT1 protein] (PMID 25196075)
- benzyloxycarbonyl-valyl-alanyl-aspartic acid analog inhibits the reaction [parthenin analog results in decreased phosphorylation of RPS6KB1 protein] (PMID 25196075)

Effects on cell and tissue processes:
- parthenin analog results in increased apoptotic DNA fragmentation, in Lymphocytes, Cell Line, Tumor (PMID 25196075)
- parthenin analog results in increased apoptotic process, in Lymphocytes, Cell Line, Tumor (PMID 25196075)
- parthenin analog results in decreased cell population proliferation, in Lymphocytes, Cell Line, Tumor (PMID 25196075)
- parthenin analog results in increased release of cytochrome c from mitochondria, in Lymphocytes, Cell Line, Tumor (PMID 25196075)
